GPR61
Organism: Homo sapiens
Protein name: G protein-coupled receptor 61

Ligands in cell-cell communication lists:
- (-)-Morphine: listed by MetaLinksDB; metabolite binding; score 382
- 2-Arachidonyl Glycerol ether: listed by MetaLinksDB; metabolite binding; score 310; score 304
- Acetaldehyde: listed by MetaLinksDB; metabolite binding; score 322
- Adenosine: listed by MetaLinksDB; metabolite binding; score 237
- Alfentanil: listed by MetaLinksDB; metabolite binding; score 273
- Amitriptyline: listed by MetaLinksDB; metabolite binding; score 286
- Amoxapine: listed by MetaLinksDB; metabolite binding; score 214
- Amphetamine: listed by MetaLinksDB; metabolite binding; score 275
- Anandamide: listed by MetaLinksDB; metabolite binding; score 211
- Carvedilol: listed by MetaLinksDB; metabolite binding; score 274
- Chlorpromazine: listed by MetaLinksDB; metabolite binding; score 267
- Ciprofloxacin: listed by MetaLinksDB; metabolite binding; score 282
- Clenbuterol: listed by MetaLinksDB; metabolite binding; score 276
- Cyclohexylamine: listed by MetaLinksDB; metabolite binding; score 307
- D-Mannose: listed by MetaLinksDB; metabolite binding; score 322
- Desipramine: listed by MetaLinksDB; metabolite binding; score 280
- Dopamine: listed by MetaLinksDB; metabolite binding; score 374
- Glycine: listed by MetaLinksDB; metabolite binding; score 283
- Histamine: listed by MetaLinksDB; metabolite binding; score 511; metabolite activation
- Norepinephrine: listed by MetaLinksDB; metabolite binding; score 249
- Nortriptyline: listed by MetaLinksDB; metabolite binding; score 286
- Oxymetazoline: listed by MetaLinksDB; metabolite binding; score 270
- PA(16:0/16:0): listed by MetaLinksDB; metabolite binding; score 322
- PE(16:0/16:0): listed by MetaLinksDB; metabolite binding; score 322
- Palmitic acid: listed by MetaLinksDB; metabolite binding; score 467; metabolite activation
- Polyoxyethylene 40 monostearate: listed by MetaLinksDB; metabolite binding; score 287
- Prazosin: listed by MetaLinksDB; metabolite binding; score 366
- Prostaglandin E1: listed by MetaLinksDB; metabolite binding; score 271
- Prostaglandin E2: listed by MetaLinksDB; metabolite binding; score 309
- Retinal: listed by MetaLinksDB; metabolite binding; score 322
- Serotonin: listed by MetaLinksDB; metabolite binding; score 310
- Tamsulosin: listed by MetaLinksDB; metabolite binding; score 325
- Thioproperazine: listed by MetaLinksDB; metabolite binding; score 275
- Thymidine: listed by MetaLinksDB; metabolite binding; score 205
- Trazodone: listed by MetaLinksDB; metabolite binding; score 209
- Trehalose: listed by MetaLinksDB; metabolite binding; score 322
- Valsartan: listed by MetaLinksDB; metabolite binding; score 417; metabolite activation
- beta-Ionone: listed by MetaLinksDB; metabolite binding; score 322